RHEA:75439: eburicol + 3 reduced [NADPH--hemoprotein reductase] + 3 O2 = 14-demethyleburicol + formate + 3 oxidized [NADPH--hemoprotein reductase] + 4 H2O + 4 H(+)

Left side:
- eburicol: CHEBI:70315; formula C31H52O, charge 0; SMILES C=C(CC[C@@H](C)[C@H]1CC[C@@]2(C)C3=C(CC[C@]12C)[C@@]1(C)CC[C@H](O)C(C)(C)[C@@H]1CC3)C(C)C
- 3 x reduced [NADPH--hemoprotein reductase]: GENERIC:11964; reactive part FMNH2 (CHEBI:57618)
- 3 x O2 [dioxygen]: CHEBI:15379; formula O2, charge 0; SMILES O=O
Right side:
- 14-demethyleburicol [4,4,24-trimethyl-5alpha-cholesta-8,14,24(28)-triene-3beta-ol]: CHEBI:194330; formula C30H48O, charge 0; SMILES C=C(CC[C@@H](C)[C@H]1CC=C2C3=C(CC[C@@]21C)[C@@]1(C)CC[C@H](O)C(C)(C)[C@@H]1CC3)C(C)C
- formate: CHEBI:15740; formula CHO2, charge -1; SMILES O=C[O-]
- 3 x oxidized [NADPH--hemoprotein reductase]: GENERIC:11965; reactive part FMN (CHEBI:58210)
- 4 x H2O [water]: CHEBI:15377; formula H2O, charge 0; SMILES O
- 4 x H(+) [hydron]: CHEBI:15378; formula H, charge 1; SMILES [H+]
Reaction SMILES (left to right): [H][C@@]12CCC3=C(CC[C@@]4(C)[C@@]3(C)CC[C@]4([H])[C@H](C)CCC(=C)C(C)C)[C@@]1(C)CC[C@H](O)C2(C)C.CC1=C(C)C=C2C(=C1)NC1=C(NC(=O)NC1=O)N2C[C@H](O)[C@H](O)[C@H](O)COP(=O)([O-])[O-].CC1=C(C)C=C2C(=C1)NC1=C(NC(=O)NC1=O)N2C[C@H](O)[C@H](O)[C@H](O)COP(=O)([O-])[O-].CC1=C(C)C=C2C(=C1)NC1=C(NC(=O)NC1=O)N2C[C@H](O)[C@H](O)[C@H](O)COP(=O)([O-])[O-].O=O.O=O.O=O>>[H][C@@]12CCC3=C(CC[C@@]4(C)C3=CC[C@]4([H])[C@H](C)CCC(=C)C(C)C)[C@@]1(C)CC[C@H](O)C2(C)C.[H]C(=O)[O-].CC1=C(C)C=C2C(=C1)/N=C1/C(=O)[N-]C(=O)N=C1N2C[C@H](O)[C@H](O)[C@H](O)COP(=O)([O-])[O-].CC1=C(C)C=C2C(=C1)/N=C1/C(=O)[N-]C(=O)N=C1N2C[C@H](O)[C@H](O)[C@H](O)COP(=O)([O-])[O-].CC1=C(C)C=C2C(=C1)/N=C1/C(=O)[N-]C(=O)N=C1N2C[C@H](O)[C@H](O)[C@H](O)COP(=O)([O-])[O-].[H]O[H].[H]O[H].[H]O[H].[H]O[H].[H+].[H+].[H+].[H+]
Status: approved, chemically balanced.
Gene Ontology function: GO:0008398 sterol 14-demethylase activity
Specific form of: a 14alpha-methyl steroid + 3 reduced [NADPH--hemoprotein reductase] + 3 O2 = a Delta(14) steroid + formate + 3 oxidized [NADPH--hemoprotein reductase] + 4 H2O + 4 H(+) (RHEA:54028)

Enzymes curated in Swiss-Prot (20 proteins, 16 organisms):
- Aspergillus fumigatus (strain ATCC MYA-4609 / CBS 101355 / FGSC A1100 / Af293) (Neosartorya fumigata): cyp51B, Sterol 14-alpha demethylase cyp51B (E9QY26; physiological direction left-to-right; experimental; PMID:26269599, PMID:26459890, PMID:29439966); cyp51A, Sterol 14-alpha demethylase cyp51A (Q4WNT5; physiological direction left-to-right; experimental; PMID:18191972, PMID:26459890, PMID:29439966)
- Candida albicans (strain SC5314 / ATCC MYA-2876) (Yeast): ERG11, Lanosterol 14-alpha demethylase (P10613; physiological direction left-to-right; experimental; PMID:9559662)
- Aspergillus flavus (strain ATCC 200026 / FGSC A1120 / IAM 13836 / NRRL 3357 / JCM 12722 / SRRC 167): cyp51A, Sterol 14-alpha demethylase (B8N2C8; physiological direction left-to-right; by similarity); cyp51B, Sterol 14-alpha demethylase (B8NFL5; physiological direction left-to-right; by similarity); cyp51c, Sterol 14-alpha demethylase (B8NUK6; physiological direction left-to-right; by similarity)
- Aspergillus nomiae NRRL (strain ATCC 15546 / NRRL 13137 / CBS 260.88 / M93): rstn2, Sterol 14-alpha demethylase rstn2 (A0A0L1JEW4; physiological direction left-to-right; by similarity)
- Aspergillus sclerotiorum: resB, Sterol 14-alpha demethylase resB (P0DXU9; physiological direction left-to-right; by similarity)
- Candida glabrata (strain ATCC 2001 / BCRC 20586 / JCM 3761 / NBRC 0622 / NRRL Y-65 / CBS 138) (Yeast) (Nakaseomyces glabratus): ERG11, Lanosterol 14-alpha demethylase (P50859; physiological direction left-to-right; by similarity)
- Candida tropicalis (Yeast): ERG11, Lanosterol 14-alpha demethylase (P14263; physiological direction left-to-right; by similarity)
- Cunninghamella elegans: CYP51, Lanosterol 14-alpha demethylase (Q9UVC3; physiological direction left-to-right; by similarity)
- Eremothecium gossypii (strain ATCC 10895 / CBS 109.51 / FGSC 9923 / NRRL Y-1056) (Yeast) (Ashbya gossypii): ERG11, Lanosterol 14-alpha demethylase (Q759W0; physiological direction left-to-right; by similarity)
- Erysiphe necator (Grape powdery mildew) (Uncinula necator): CYP51, Eburicol 14-alpha-demethylase (O14442; physiological direction left-to-right; by similarity)
- Gibberella zeae (strain ATCC MYA-4620 / CBS 123657 / FGSC 9075 / NRRL 31084 / PH-1) (Wheat head blight fungus) (Fusarium graminearum): CYP51B, Sterol 14-alpha demethylase CYP51A (I1RBR4; physiological direction left-to-right; curator inference; PMID:23442154); CYP51A, Sterol 14-alpha demethylase CYP51A (I1RJR2; physiological direction left-to-right; curator inference; PMID:23442154)
- Mycosarcoma maydis (Corn smut fungus) (Ustilago maydis): ERG11, Lanosterol 14-alpha demethylase (P49602; physiological direction left-to-right; by similarity)
- Penicillium italicum (Blue mold): CYP51, Eburicol 14-alpha-demethylase (Q12664; physiological direction left-to-right; by similarity)
- Pichia kudriavzevii (Yeast) (Issatchenkia orientalis): CYP51, Lanosterol 14-alpha demethylase (Q02315; physiological direction left-to-right; by similarity)
- Pyrenophora dematioidea (Helminthosporium dematioideum): ORF1, Sterol 14-alpha demethylase (P0DXV0; physiological direction left-to-right; by similarity)
- Schizosaccharomyces pombe (strain 972 / ATCC 24843) (Fission yeast): erg11, Lanosterol 14-alpha demethylase erg11 (Q09736; physiological direction left-to-right; by similarity)

Literature: PMID:26269599, PMID:29439966, PMID:26459890, PMID:18191972
